An enzyme

## Reaction
Broad endopeptidase specificity similar to that of cathepsin L

Name of this enzyme: cruzipain
EC 3.4.22.51
Class: Hydrolases > Acting on peptide bonds (peptidases) > Cysteine endopeptidases
Also called: congopain; cruzain; evansain; trypanopain

## Comment
In peptidase family C1. Is located in the digestive vacuoles of the parasitic trypanosome and contributes to the nutrition of the organism by digestion of host proteins.

## Orthologs
cruzipain (K08571)

## History
EC 3.4.22.51 created 2003

## References
Jose Cazzulo J et al. The major cysteine proteinase of Trypanosoma cruzi: a valid target for chemotherapy of Chagas disease. Curr Pharm Des 7:1143-56 (2001) PMID:11472258
